MNXR188145: GMP reductase

Reaction: GMP (MNXM1101285) + 2 H(+) (MNXM1) + NADPH (MNXM738702) = IMP (MNXM1101868) + NADP(+) (MNXM5) + NH4(+) (MNXM729302)
Mass and charge balanced.
Compounds:
- GMP (MNXM1101285; chebi:58115), C10H12N5O8P, charge -2, SMILES NC1=NC2=C(N=CN2[C@@H]2O[C@H](COP(=O)([O-])[O-])[C@@H](O)[C@H]2O)C(=O)N1
- H(+) (MNXM1; mnx:PROTON), H, charge 1, SMILES [H+]
- NADPH (MNXM738702; chebi:57783), C21H26N7O17P3, charge -4, SMILES NC(=O)C1=CN([C@@H]2O[C@H](COP(=O)([O-])OP(=O)([O-])OC[C@H]3O[C@@H](N4C=NC5=C4N=CN=C5N)[C@H](OP(=O)([O-])[O-])[C@@H]3O)[C@@H](O)[C@H]2O)C=CC1
- IMP (MNXM1101868; chebi:58053), C10H11N4O8P, charge -2, SMILES O=C1NC=NC2=C1N=CN2[C@@H]1O[C@H](COP(=O)([O-])[O-])[C@@H](O)[C@H]1O
- NADP(+) (MNXM5; chebi:58349), C21H25N7O17P3, charge -3, SMILES NC(=O)C1=CC=C[N+]([C@@H]2O[C@H](COP(=O)([O-])OP(=O)([O-])OC[C@H]3O[C@@H](N4C=NC5=C4N=CN=C5N)[C@H](OP(=O)([O-])[O-])[C@@H]3O)[C@@H](O)[C@H]2O)=C1
- NH4(+) (MNXM729302; chebi:28938), H4N, charge 1, SMILES [H][N+]([H])([H])[H]
EC numbers: 1.6.6.8 (Transferred entry: 1.7.1.7); 1.7.1.7 (GMP reductase)

The same reaction in each source database:
- BiGG GMPR (GMP reductase): IMP C10H11N4O8P + Nicotinamide adenine dinucleotide phosphate + Ammonium = GMP C10H12N5O8P + 2 H+ + Nicotinamide adenine dinucleotide phosphate - reduced
- KEGG R01134 (inosine-5'-phosphate:NADP+ oxidoreductase (aminating); NADH:guanosine-5'-phosphate oxidoreductase (deaminating)): IMP + Ammonia + NADP+ <=> GMP + NADPH + H+
- MetaCyc GMP-REDUCT-RXN: IMP + ammonium + NADP+ <= GMP + NADPH + 2 H+
- Rhea 17185: IMP + NH4(+) + NADP(+) = GMP + NADPH + 2 H(+)
- ModelSEED rxn00837 (inosine-5'-phosphate:NADP+ oxidoreductase (aminating); GMP reductase; GMPreductase; NADH:guanosine-5'-phosphate oxidoreductase (deaminating); NADH:guanosine-5'-phosphate oxidoreductase(deaminating); NADPH2:guanosine-5'-phosphate oxidoreductase (deaminating); NADPH:GMP oxidoreductase (deaminating); R01134; guanosine 5'-monophosphate reductase; guanosine 5'-phosphate reductase; guanosine monophosphate reductase; guanylate reductase): NADP + NH3 + IMP = NADPH + 2 H+ + GMP
- ModelSEED rxn30029 (GMP reductase; GMPR; GMPreductase; NADH:guanosine-5'-phosphate oxidoreductase (deaminating); NADH:guanosine-5'-phosphate oxidoreductase(deaminating); NADPH2:guanosine-5'-phosphate oxidoreductase (deaminating); NADPH:GMP oxidoreductase (deaminating); guanosine 5'-monophosphate reductase; guanosine 5'-phosphate reductase; guanosine monophosphate reductase; guanylate reductase; inosine-5'-phosphate:NADP+ oxidoreductase (aminating)): NADPH + 2 H+ + GMP = NADP + NH3 + IMP
- VMH GMPR: 2 h + Nicotinamide adenine dinucleotide phosphate - reduced + GMP => Ammonium + Nicotinamide adenine dinucleotide phosphate + IMP
- VMH r0276: Ammonium + Nicotinamide adenine dinucleotide phosphate + IMP => 2 h + Nicotinamide adenine dinucleotide phosphate - reduced + GMP
